# 4-Aminobiphenyl
KEGG compound C10998

[Properties]
  Formula: C12H11N
  Exact mass: 169.0891
  Mol weight: 169.22

[Pathways]
  Chemical carcinogenesis - DNA adducts (map05204)
  Chemical carcinogenesis - reactive oxygen species (map05208)

[Networks]
  DNA adduct formation (cancer) (nt06250)
  CYP-mediated ROS formation (cancer) (nt06251)

[Cross-references]
  CAS: 92-67-1
  PubChem: 13181
  NIKKAJI: J3.931D
